Relations of Homo sapiens LINC02424 in Comparative Toxicogenomics Database, through Pathway Commons

LINC02424 is affected by aflatoxin B1 [PMID 30157460].